Relations of Homo sapiens CHRNA3 in Comparative Toxicogenomics Database, through Pathway Commons
This database curates links between chemicals and genes. Its gene-to-gene pairs are inferred by rule, often only because both genes are linked to the same chemical, so the cited papers may not show a direct effect.

CHRNA3 controls expression of CHRNA5 [PMID 18450646]; CHRNA7 [PMID 18450646].
CHRNA3 has its expression controlled by NOG [PMID 27188386].
CHRNA3 has its state changed by ACHE [PMID 7891159, 9454827, 15885267, 16931985, 22240983, 22542756 and 1 more]; ADIPOQ [PMID 11711029, 19081562]; AKR1C3 [PMID 11711029, 19010312, 20036328]; ALB [PMID 7891159, 9454827, 15885267, 16931985, 26902639, 31362050 and 1 more]; BCHE [PMID 7891159, 9454827, 15885267, 16931985, 23178380, 34628512]; BDNF [PMID 7891159, 9454827, 15885267, 16931985, 30200437, 34628512]; BMP15 [PMID 11711029, 22366471]; BMP2 [PMID 11711029, 23313114]; CGA [PMID 11711029, 19501113, 20378682, 22451503]; CGB3 [PMID 8263139, 11711029, 18191855, 19368227, 20130263, 22429990 and 2 more]; CGB5 [PMID 8263139, 11711029, 18191855, 19368227, 20130263, 22429990 and 2 more]; CGB8 [PMID 8263139, 11711029, 18191855, 19368227, 20130263, 22429990 and 2 more]; CHD8 [PMID 7891159, 9454827, 15885267, 16931985, 34259569, 34628512]; COMT [PMID 11711029, 15288375]; CYP19A1 [PMID 9435150, 11711029, 16024248, 16030167, 16054388, 16569475 and 4 more]; CYP1A1 [PMID 11711029, 31374317]; CYP2A6 [PMID 9454827, 11600638, 34628512]; CYP2C19 [PMID 9714305, 11711029]; CYP3A4 [PMID 11711029, 22524704]; ESR1 [PMID 11711029, 16061840]; ESRRA [PMID 11711029, 20351196]; FGF8 [PMID 11711029]; FGF9 [PMID 11711029, 22798350]; FSHB [PMID 8263139, 11711029, 17028438, 18535249, 19081562, 19501113 and 12 more]; GDF9 [PMID 11711029, 22366471].
CHRNA3 has its state changed by HSD17B1 [PMID 11711029, 16054388, 18855374]; HSD17B12 [PMID 11711029, 16166196, 17280614, 17641292]; HSD17B2 [PMID 11711029, 16054388]; HSD17B4 [PMID 11711029, 16054388]; HSD17B7 [PMID 11711029, 16054388]; IGF1 [PMID 11711029, 17656051, 19081562, 21239528, 21315524, 22798350 and 2 more]; IGF2 [PMID 11711029, 24055520]; LHB [PMID 8263139, 11711029, 19394185, 23433069]; MTHFR [PMID 7891159, 9454827, 15885267, 16931985, 34628512]; NAMPT [PMID 11711029, 23315983]; PON1 [PMID 7891159, 9454827, 15885267, 16931985, 21329748, 21807078 and 3 more]; PRL [PMID 2943108, 11711029, 12650681]; SLURP1 [PMID 7891159, 9454827, 15885267, 16931985, 24365495, 34628512]; SULT1E1 [PMID 11711029]; TGFB1 [PMID 11711029, 18635743]; TNF [PMID 11711029, 16030167].
CHRNA3 is affected by 1,1-dimethyl-4-phenylpiperazinium iodide [PMID 9454827]; 17alpha-ethynylestradiol [PMID 11711029]; 17beta-estradiol [PMID 11711029]; 2,2',4,4'-Tetrabromodiphenyl ether [PMID 32653021]; 3,3',5,5'-tetrabromobisphenol A [PMID 31326446]; 4-nonylphenol [PMID 11711029]; 4-octylphenol [PMID 11711029]; Licochalcone B [PMID 33647349]; Mivacurium [PMID 16931985]; N'-Nitrosonornicotine; N-Nitrosopyrrolidine [PMID 32234424]; N-methyl-4-phenylpyridinium [PMID 12710931]; Nicotine [PMID 9454827, 11600638, 12628473, 34628512]; Resveratrol [PMID 23557933]; Tetrachlorobisphenol A [PMID 31326446]; acetylcholine [PMID 7891159, 9454827, 15885267, 16931985, 34628512]; acrylamide [PMID 32763439]; aflatoxin B1 [PMID 22100608, 32234424]; aldehyde [PMID 25014914]; all-trans-retinoic acid [PMID 17203487, 20488242, 21934132]; aristolochic acid A [PMID 33212167]; atracurium [PMID 16931985]; belinostat [PMID 26272509, 27188386]; benzo[a]pyrene [PMID 27901495, 32234424]; bisphenol A [PMID 11711029].
CHRNA3 is affected by butanal [PMID 26079696]; carbamazepine [PMID 25979313]; cisatracurium [PMID 16931985]; cytisine [PMID 9454827]; decabromodiphenyl ether [PMID 31326446]; diethylstilbestrol [PMID 11711029]; dorsomorphin [PMID 27188386]; doxorubicin [PMID 29803840]; entinostat [PMID 26272509, 27188386]; epibatidine; fonofos [PMID 22847954]; imidacloprid [PMID 34628512]; pancuronium [PMID 16931985]; panobinostat [PMID 27188386]; parathion [PMID 22847954]; pentanal [PMID 26079696]; phenylmercury acetate [PMID 26272509, 27188386]; propanal [PMID 26079696]; rocuronium [PMID 16931985]; sarin [PMID 19522546]; sunitinib [PMID 31533062]; tamoxifen [PMID 11711029]; terbufos [PMID 22847954]; tetrachloroethene [PMID 15885267]; thapsigargin [PMID 22378314].
CHRNA3 is affected by toluene [PMID 15885267]; trichostatin A [PMID 24935251]; tubocurarine [PMID 16931985, 34628512]; valproic acid [PMID 24935251, 25979313, 26072468, 26272509, 27188386, 28001369 and 1 more]; vecuronium bromide [PMID 16931985]; vorinostat [PMID 27188386].
CHRNA3 is in a complex with CHRNB2; CHRNB4.